MNXR199594: reaction in the MetaNetX namespace

Reaction: 6-dehydro-28-norteasterone (MNXM1376325) + a reduced two electron carrier (MNXM36) = 28-nortyphasterol (MNXM1376328) + Acceptor (MNXM8975)
Not balanced or not checked.
Compounds:
- 6-dehydro-28-norteasterone (MNXM1376325; chebi:188991), C27H44O4, charge 0, SMILES CC(C)C[C@@H](O)[C@H](O)[C@@H](C)[C@H]1CC[C@H]2[C@@H]3CC(=O)[C@H]4CC(=O)CC[C@]4(C)[C@H]3CC[C@]12C
- a reduced two electron carrier (MNXM36; metacycM:Donor-H2), H4*, charge 0, SMILES [H][*]([H])([H])[H]
- 28-nortyphasterol (MNXM1376328; chebi:188994), C27H46O4, charge 0, SMILES CC(C)C[C@@H](O)[C@H](O)[C@@H](C)[C@H]1CC[C@H]2[C@@H]3CC(=O)[C@H]4C[C@H](O)CC[C@]4(C)[C@H]3CC[C@]12C
- Acceptor (MNXM8975; keggC:C00028)
EC numbers: 1.1.99.M2

The same reaction in each source database:
- MetaCyc RXN-22858: 28-nortyphasterol + an oxidized electron carrier <= 3-dehydro28-norteasterone + a reduced two electron carrier
